Causal activity model. Organism: Mus musculus.

1. activity of Dcaf17 [PMID 29907856]
   occurs in: sperm [PMID 29907856]
   is causally upstream of or within cell morphogenesis [PMID 29907856]
2. activity of Dcaf17 [PMID 29907856]
   occurs in: testis [PMID 29907856]
3. activity of Dcaf17 [PMID 29907856]
   is causally upstream of or within spermatogenesis [PMID 29907856]
4. activity of Dcaf17 [PMID 29907856]
   is causally upstream of or within sperm motility [PMID 29907856]
5. activity of Dcaf17 [PMID 29907856]
   is causally upstream of or within acrosome assembly [PMID 29907856]

Gene products: Dcaf17

Model: Dcaf17 mouse PMID:29907856